Type: protein
Organism: Homo sapiens

Curated causal relations that act on it:
RAD50 (DNA repair protein RAD50) up-regulates the activity of [this protein] by binding.
  Evidence (PMID 16600870; Homo sapiens, HFF-1 cell): We propose that p130, forming a complex with Rad50 through RINT-1, blocks telomerase-independent telomere lengthening in normal cells.

UVRAG (UV radiation resistance-associated gene protein) up-regulates the activity of [this protein] by binding.
  Evidence (PMID 24056303; Homo sapiens, HEK-293 cell): We further show that UVRAG interacts with RINT-1, and acts as an integral component of the RINT-1-containing ER tethering complex, which couples phosphoinositide metabolism to COPI-vesicle tethering. Displacement or knockdown of UVRAG profoundly disrupted COPI cargo transfer to the ER and Golgi integrity

Regulated entity: RINT1
Identifier: Q6NUQ1
Protein name: RAD50-interacting protein 1